Tetrahydrofolate interconversion in Citrifermentans bemidjiense (strain ATCC BAA-1014 / DSM 16622 / JCM 12645 / Bem) (Geobacter bemidjiensis)

Class: One-carbon metabolism

Member: Serine hydroxymethyltransferase, gene glyA (Gbem_3102), UniProt B5E8U0, EC 2.1.2.1
  (6R)-5,10-methylene-5,6,7,8-tetrahydrofolate + glycine + H2O = (6S)-5,6,7,8-tetrahydrofolate + L-serine [RHEA:15481]
  Cofactors: pyridoxal 5'-phosphate
  Location: Cytoplasm
  Function: Catalyzes the reversible interconversion of serine and glycine with tetrahydrofolate (THF) serving as the one-carbon carrier. This reaction serves as the major source of one-carbon groups required for the biosynthesis of purines, thymidylate, methionine, and other important biomolecules. Also exhibits THF-independent aldolase activity toward beta-hydroxyamino acids, producing glycine and aldehydes, via a retro-aldol mechanism.
  Evidence for the pathway: by sequence model
